Serine/threonine-protein kinase PKH3 (PKH3, UniProt Q03306)

Organism: Saccharomyces cerevisiae S288C
EC: 2.7.11.1

Function:
Protein kinase with similarity to mammalian PDK1 and yeast Pkh1p/Phk2p; yeast Pkh1p and Pkh2p are two redundant upstream activators of Pkc1p; identified as a multicopy suppressor of a pkh1 pkh2 double mutant. - Yeast Genome

Regulation:
Serine/threonine-protein kinase PKH3 activates (+) Phosphorylated protein kinase C-like 1